Reactions and enzymes of one metabolic pathway
- beta-glucuronidase (EC 3.2.1.31) [Homo sapiens GUSB, KL; Mus musculus Gusb, Kl; Escherichia coli K-12 uidA]: a beta-D-glucuronoside + H2O = D-glucuronate + an alcohol
   note: general reaction; natural substrates
   ids: KEGG R01478; MetaCyc BETA-GLUCURONID-RXN; BRENDA BR2733
- no enzyme assigned: D-glucopyranuronate = aldehydo-D-glucuronate
   note: natural substrates
   ids: MetaCyc RXN-14693
- glucuronate isomerase (EC 5.3.1.12) [Escherichia coli K-12 uxaC; Bacillus subtilis subsp. subtilis str. 168 uxaC]: aldehydo-D-glucuronate = D-fructuronate
   note: natural substrates
   ids: MetaCyc GLUCUROISOM-RXN
Gene names in square brackets are Swiss-Prot proteins with that EC number.

Pathway: beta-D-glucuronide and D-glucuronate degradation (MetaCyc pathway; reactions matched in BKMS-react)